Pathway figure: ceRNA networks intervene in the regulation of DN by TECs through cell death pathways
Paper: Research progress on non-coding RNA regulatory networks and targeted therapy in diabetic nephropathy. Xiaxia Wang, et al. Front Endocrinol (Lausanne). 2025;16(NA). PMC12339344, F3
Candidate Homo sapiens genes, from OCR of the figure and alias matching: LIN28B, CDH2, CDH1, EGR1, TGFBI, CRP, HMGA2, MTOR, SIRT1, EGFR

Caption: ceRNA networks intervene in the regulation of DN by TECs through cell death pathways. lncRNA-XIST sponges miR-423-5p to upregulate HMGA2 expression, promoting HG-induced proliferation of HK2 cells while suppressing apoptosis. lncRNA-TUG1 acts as a molecular sponge for miR-29c-3p, upregulating SIRT1 to inhibit cellular apoptosis and attenuate DN progression. lncRNA-SNHG5 and lncRNA-UCA1 accelerate DN progression by directly upregulating factors associated with inflammation, OS, and apoptosis through sponging miR-26a-5p and miR-206, respectively. lncRNA-MALAT1 targets miR-30c and upregulates NLRP3, promoting increased expression of inflammatory and apoptotic factors that exacerbate cellular injury. Additionally, circ_0003928 and circ_0000064 exacerbate TECs injury and DN progression by sponging miR-506-3p and miR-532-3p to upregulate HDAC4 and ROCK1 expression, respectively, thereby promoting apoptosis and OS
